A drug

Properties:
* Formula: C10H18ClN3O7
* Exact mass: 327.0833
* Mol weight: 327.72

Efficacy:
* Antineoplastic, Alkylating agent

Targets:
* DNA
* RNA

Class:
* Antineoplastic
* DG01677  Alkylating agent
* DG01724  Nitrosourea

Name of this drug: Ranimustine (JAN/INN)
KEGG drug D01760
Also called: Cymerin (TN)

Classification:
* Anatomical Therapeutic Chemical (ATC) classification > L ANTINEOPLASTIC AND IMMUNOMODULATING AGENTS > L01 ANTINEOPLASTIC AGENTS > L01A ALKYLATING AGENTS > L01AD Nitrosoureas > L01AD07 Ranimustine
* Therapeutic category of drugs in Japan > 4  Agents affecting cellular function > 42  Antineoplastics > 421  Alkylating agents > 4219  Others
* Drug groups > Antineoplastic > DG01677  Alkylating agent > DG01724  Nitrosourea

Comment:
* Therapeutic category: 4219
* ATC code: L01AD07
* Product: D01760<JP>

Cross-references:
* CAS: 58994-96-0
* PubChem: 7848823
* LigandBox: D01760
* NIKKAJI: J22.805B
